Kinetic measurements of one enzymatic reaction
Bos taurus: trypsin (EC 3.4.21.4), SERPINA3-1 (Q9TTE1), PRSS1 (P00760). Source: Molecular cloning of endopin 1, a novel serpin localized to neurosecretory vesicles of chromaffin cells. Inhibition of basic residue-cleaving proteases by endopin 1 (PMID 10567388).
  forward direction; inhibited by Endopin 1; rate law Inhibition; pH 8.3, 25 °C; Ki(Endopin 1) 5e-09 M, concentration(Benzyloxycarbonyl-Arg-Arg-7-amino-4-methylcoumarin) 0.0001 M
Plasmodium falciparum: Cysteine endopeptidases (EC 3.4.22), Q9N6S8. Source: Characterization of native and recombinant falcipain-2, a principal trophozoite cysteine protease and essential hemoglobinase of Plasmodium falciparum (PMID 10887194).
  forward direction; tissue trophozoite; pH 5.5, 37 °C; kcat/Km(Benzyloxycarbonyl-Arg-Arg-7-amino-4-methylcoumarin) 318 M^-1 s^-1, Km(Benzyloxycarbonyl-Arg-Arg-7-amino-4-methylcoumarin) 0.000173 M, kcat 0.055 s^-1, concentration(unknown compound) 6e-10 to 7e-10 M
  forward direction; tissue trophozoite; recombinant; pH 5.5, 37 °C; concentration(unknown compound) 1.4e-09 M, kcat/Km(Benzyloxycarbonyl-Arg-Arg-7-amino-4-methylcoumarin) 578 M^-1 s^-1, Km(Benzyloxycarbonyl-Arg-Arg-7-amino-4-methylcoumarin) 3.98e-05 M, kcat 0.23 s^-1
Rattus norvegicus: cathepsin B (EC 3.4.22.1), Ctsb (P00787). Source: Characterization of recombinant rat Cathepsin B and nonglycosylated mutants expressed in yeast (PMID 1537854).
  forward direction; tissue liver; rate law Michaelis-Menten; pH 6, 24 °C; concentration(Benzyloxycarbonyl-Arg-Arg-7-amino-4-methylcoumarin) 0.0002 to 0.001 M, Km(Benzyloxycarbonyl-Arg-Arg-7-amino-4-methylcoumarin) 0.00127 ± 0.00023 M, kcat/Km(Benzyloxycarbonyl-Arg-Arg-7-amino-4-methylcoumarin) 4.637e+04 ± 5405 M^-1 s^-1, kcat 57.9 ± 3.83 s^-1
  forward direction; tissue liver; Km(Benzyloxycarbonyl-Arg-Arg-7-amino-4-methylcoumarin) 0.00111 ± 0.00017 M, kcat/Km(Benzyloxycarbonyl-Arg-Arg-7-amino-4-methylcoumarin) 4.64e+04 ± 3260 M^-1 s^-1, concentration(Benzyloxycarbonyl-Arg-Arg-7-amino-4-methylcoumarin) 0.0002 to 0.001 M, kcat 51.4 ± 5.45 s^-1
Schistosoma mansoni: cathepsin B (EC 3.4.22.1), P25792. Source: Cathepsin B of Schistosoma mansoni. Purification and activation of the recombinant proenzyme secreted by Saccharomyces cerevisiae (PMID 8576174).
  forward direction; tissue gut; rate law Michaelis-Menten; recombinant; pH 5.9, 25 °C; kcat/Km(Benzyloxycarbonyl-Arg-Arg-7-amino-4-methylcoumarin) 1.62e+05 M^-1 s^-1, concentration(unknown compound) 1.3e-09 M, kcat 49 ± 2.7 s^-1, concentration(Benzyloxycarbonyl-Arg-Arg-7-amino-4-methylcoumarin) 2e-05 to 0.0008 M, Km(Benzyloxycarbonyl-Arg-Arg-7-amino-4-methylcoumarin) 0.0003 ± 1.6e-05 M

Reaction: H2O + Benzyloxycarbonyl-Arg-Arg-7-amino-4-methylcoumarin <-> Benzyloxycarbonyl-Arg-Arg + 7-Amino-4-methylcoumarin (SABIO-RK)